SFPQ: innate immunity interactions
Curated in InnateDB. Organism: Homo sapiens.

CDK2 interacts with SFPQ (physical association). coimmunoprecipitation, embryonic stem cell line, PMID 21319273; affinity chromatography technology, PMID 21319273
Complex of 18 interactors (physical association). pull down, epithelial cell, embryonic kidney cell line, PMID 21827211
EED interacts with SFPQ (physical association). anti bait coimmunoprecipitation, epithelial cell, prostate gland, PMID 24457600; affinity chromatography technology, PMID 24457600
TSC1 physically interacts with SFPQ (physical interaction). two hybrid, PMID 17355907